Curated chemical-gene interactions, Comparative Toxicogenomics Database
Organism: Homo sapiens

Interactions in context:
- [3'-methoxy-4'-nitroflavone results in decreased activity of AHR protein] which results in decreased susceptibility to the compound (PMID 23208499)
- AHR protein affects the susceptibility to the compound (PMID 23208499)
- [CYP1A2 protein results in increased metabolism of 2-amino-3,8-dimethylimidazo(4,5-f)quinoxaline] which results in increased chemical synthesis of the compound (PMID 20192249)

Compound: 2-amino-4-hydroxymethyl-3,8-dimethylimidazo(4,5-f)quinoxaline (MeSH C085470)
